A drug

[Properties]
Component: Penicillin G benzathine, Penicillin G procaine

[Efficacy]
Antibacterial

Name of this drug: Penicillin G benzathine and penicillin G procaine
KEGG drug D12297
Also called: Bicillin c-r (TN)

[Classification]
USP drug classification > Antibacterials > Beta-lactam, Penicillins > Penicillin G Benzathine/ Penicillin G Procaine
Antimicrobials > Antibacterials > Cell wall biosynthesis inhibitor, beta-lactam > beta-Lactamase sensitive penicillin

[Comment]
Product: D12297<US>

[Cross-references]
PubChem: 497620710
